MNXR119266: reaction in the MetaNetX namespace

Reaction: 2 Fe(2+) (MNXM1370983) + O2 (MNXM735438) + 4 H2O (WATER) = 2 [FeO(OH)] monomer (MNXM163706) + 4 H(+) (MNXM1) + H2O2 (MNXM732620)
Mass and charge balanced.

The same reaction in each source database:
- MetaCyc RXN-15292: 2 Fe2+ + dioxygen + 4 H2O => 2 [FeO(OH)] monomer + 4 H+ + hydrogen peroxide
